Thomas2014 - The effect of aspirin resistance on platelet metabolism (constraint-based modelling) (BioModels MODEL1401290000): Citric Acid Cycle
Organism: an unnamed organism
14 reactions and 23 genes.

- Coenzyme A cytosol + ATP cytosol + Citrate cytosol => ADP cytosol + Phosphate cytosol + Oxaloacetate cytosol + Acetyl-CoA cytosol in the cytosol. ATP-Citrate lyase (EC 2.3.3.8, 4.1.3.6), encoded by 47.
- Nicotinamide adenine dinucleotide cytosol + L-Malate cytosol <=> Oxaloacetate cytosol + H+ cytosol + Nicotinamide adenine dinucleotide - reduced cytosol in the cytosol. malate dehydrogenase (EC 1.1.1.299, 1.1.1.37), encoded by 4190.
- Citrate cytosol <=> Isocitrate cytosol in the cytosol. aconitase (EC 4.2.1.3), encoded by 48.
- Nicotinamide adenine dinucleotide phosphate cytosol + Isocitrate cytosol => Nicotinamide adenine dinucleotide phosphate - reduced cytosol + 2-Oxoglutarate cytosol + CO2 cytosol in the cytosol. isocitrate dehydrogenase (NADP), encoded by 3417.
- Succinate mitochondria + Flavin adenine dinucleotide oxidized mitochondria <=> Fumarate mitochondria + Flavin adenine dinucleotide reduced mitochondria in the mitochondrion. succinate dehydrogenase (EC 1.3.5.1), encoded by 6392 and 6389 and 6390 and 6391.
- H2O mitochondria + Fumarate mitochondria <=> L-Malate mitochondria in the mitochondrion. fumarase, mitochondrial (EC 4.2.1.2), encoded by 2271.
- Nicotinamide adenine dinucleotide mitochondria + L-Malate mitochondria <=> Nicotinamide adenine dinucleotide - reduced mitochondria + H+ mitochondria + Oxaloacetate mitochondria in the mitochondrion. malate dehydrogenase, mitochondrial (EC 1.1.1.299, 1.1.1.37), encoded by 4191.
- H2O mitochondria + Acetyl-CoA mitochondria + Oxaloacetate mitochondria => H+ mitochondria + Citrate mitochondria + Coenzyme A mitochondria in the mitochondrion. citrate synthase (EC 2.3.3.1, 2.3.3.16, 2.3.3.3), encoded by 1431.
- Citrate mitochondria <=> Isocitrate mitochondria in the mitochondrion. Aconitate hydratase (EC 4.2.1.3), encoded by 50.
- Isocitrate mitochondria + Nicotinamide adenine dinucleotide mitochondria <=> 2-Oxoglutarate mitochondria + CO2 mitochondria + Nicotinamide adenine dinucleotide - reduced mitochondria in the mitochondrion. Isocitrate dehydrogenase (NAD+) (EC 1.1.1.286, 1.1.1.41), encoded by 3419 and 3420 and 3421.
- Coenzyme A mitochondria + 2-Oxoglutarate mitochondria + Nicotinamide adenine dinucleotide mitochondria => Succinyl-CoA mitochondria + CO2 mitochondria + Nicotinamide adenine dinucleotide - reduced mitochondria in the mitochondrion. 2-oxoglutarate dehydrogenase (EC 1.2.1.52, 1.2.4.2, 1.8.1.4), encoded by (1738 and 8050) and 1743 and 4967.
- GTP mitochondria + Succinate mitochondria + Coenzyme A mitochondria <=> Succinyl-CoA mitochondria + Phosphate mitochondria + GDP mitochondria in the mitochondrion. Succinate--CoA ligase (GDP-forming) (EC 6.2.1.4), encoded by 8801 and 8802.
- ATP mitochondria + Succinate mitochondria + Coenzyme A mitochondria <=> Succinyl-CoA mitochondria + Phosphate mitochondria + ADP mitochondria in the mitochondrion. Succinate--CoA ligase (ADP-forming) (EC 6.2.1.5), encoded by 8802 and 8803.
- Nicotinamide adenine dinucleotide phosphate mitochondria + Isocitrate mitochondria <=> 2-Oxoglutarate mitochondria + CO2 mitochondria + Nicotinamide adenine dinucleotide phosphate - reduced mitochondria in the mitochondrion. Isocitrate dehydrogenase (NADP+), encoded by 3418.